Relations of Homo sapiens NUS1P3 in Comparative Toxicogenomics Database, through Pathway Commons

NUS1P3 is affected by antimycin A [PMID 33512557]; deguelin [PMID 33512557]; ethyl methanesulfonate [PMID 23649840]; isotretinoin [PMID 20436886]; methyl methanesulfonate [PMID 23649840].